Pathway figure: Nitroxidative Stress, Cell—Signaling Pathways, and Manganese Porphyrins: Therapeutic Potential in Neuropathic Pain
Paper: Nitroxidative Stress, Cell—Signaling Pathways, and Manganese Porphyrins: Therapeutic Potential in Neuropathic Pain. Álvaro José Chávez Silva, et al. Int J Mol Sci. 2025 Mar;26(5). PMC11900433, F7
Text mining of the figure suggests these Homo sapiens genes: RELA, CD40, ARHGEF7, ASCC1, H3P40, CHUK, TLR1, TLR2, TLR3, TLR4, TLR5, TLR6, TLR7, TLR8, TLR9, TLR10, IKBKB, IKBKG, IKBKE, TBK1

Caption: NF-κB pathway inactivation via reactive oxygen and nitrogen species direct interaction with the DNA-binding region’s Cys leads to inhibited gene activation in the nucleus under increased levels of ROS/RNS
